Lipoprotein signal peptidase (lspA, UniProt P00804)

Organism: Escherichia coli K-12
EC: 3.4.23.36

Reactions it takes part in
Lipoprotein signal peptidase => Lipoprotein signal peptidase

Function
This protein specifically catalyzes the removal of signal peptides from prolipoproteins.